# TPP regulon

Organism: Yersinia pestis KIM
Source: RegPrecise 3
Regulator type: RNA regulatory element
Size: 9 genes in 3 operons
Method: comparative genomics reconstruction; positions are relative to the first gene's start codon

Regulated operons:
Operon thiC-thiE-thiF-thiG-thiH
  Element: AAGGCTCTTGTCGGA... at -260 (score 71.5)
  thiC (y0491): Phosphomethylpyrimidine synthase ThiC
  thiE (y0490): Thiamin-phosphate pyrophosphorylase (EC 2.5.1.3)
  thiF (y0489): Sulfur carrier protein adenylyltransferase ThiF
  thiG (y0488): Thiazole synthase
  thiH (y0487): 2-iminoacetate synthase (EC 1.3.99.n2)
Operon thiD
  Element: ATTCTGACTCGGGGT... at -227 (score 64.5)
  thiD (y1373): Phosphomethylpyrimidine kinase (EC 2.7.4.7)
Operon thiB-thiP-thiQ
  Element: ACCACCTAACCGCCG... at -166 (score 39.1)
  thiB (y3651): Thiamin ABC transporter, substrate-binding component
  thiP (y3652): Thiamin ABC transporter, transmembrane component
  thiQ (y3653): Thiamin ABC transporter, ATPase component / Thiamine transport ATP-binding protein thiQ

Biological process: Thiamine biosynthesis
Effector: Thiamine pyrophosphate
Regulator family: RF00059
Regulog: TPP - Enterobacteriales
